Curated chemical-gene interactions, Comparative Toxicogenomics Database (part 5 of 5)
Organism: Homo sapiens

- the compound promotes the reaction [Pam(3)CSK(4) peptide results in increased interleukin-12 production], in Monocytes (PMID 34740670)
- the compound affects L-ascorbic acid metabolic process, in HT29 Cells (PMID 32752303)
- [the compound affects L-ascorbic acid metabolic process] which results in decreased abundance of Ascorbic Acid, in HT29 Cells (PMID 32752303)
- the compound affects lipid catabolic process, in HT29 Cells (PMID 32752303)
- [the compound affects lipid catabolic process] which results in increased abundance of Malondialdehyde, in HT29 Cells (PMID 32752303)
- the compound results in increased lipid droplet formation, in Pluripotent Stem Cells, Hepatocytes, Cells, Cultured, Intracellular Space (PMID 39233107)
- the compound affects lipid metabolic process, in Pluripotent Stem Cells, Hepatocytes, Cells, Cultured (PMID 39233107)
- [the compound affects lipid metabolic process] which results in increased abundance of Lipids, in Pluripotent Stem Cells, Hepatocytes, Cells, Cultured, Intracellular Space (PMID 39233107)
- 2-(2-amino-3-methoxyphenyl)-4H-1-benzopyran-4-one inhibits the reaction [the compound inhibits the reaction [[[TNF protein co-treated with IFNG protein] affects macromolecule localization] which affects the localization of Dextrans]], in Caco-2 Cells (PMID 31054246)
- 9-(tetrahydro-2-furyl)-adenine inhibits the reaction [the compound inhibits the reaction [[[TNF protein co-treated with IFNG protein] affects macromolecule localization] which affects the localization of Dextrans]], in Caco-2 Cells (PMID 31054246)
- AM 251 inhibits the reaction [the compound inhibits the reaction [[[TNF protein co-treated with IFNG protein] affects macromolecule localization] which affects the localization of Dextrans]], in Caco-2 Cells (PMID 31054246)
- the compound inhibits the reaction [[[TNF protein co-treated with IFNG protein] affects macromolecule localization] which affects the localization of Dextrans], in Caco-2 Cells (PMID 31054246)
- KT 5720 inhibits the reaction [the compound inhibits the reaction [[[TNF protein co-treated with IFNG protein] affects macromolecule localization] which affects the localization of Dextrans]], in Caco-2 Cells (PMID 31054246)
- 2-(2-amino-3-methoxyphenyl)-4H-1-benzopyran-4-one inhibits the reaction [the compound results in increased melanin biosynthetic process], in Epidermis, Melanocytes, Cells, Cultured (PMID 28601556)
- the compound results in increased melanin biosynthetic process, in Epidermis, Melanocytes, Cells, Cultured (PMID 28601556)
- CNR1 protein affects the reaction [the compound results in increased melanin biosynthetic process], in Epidermis, Melanocytes, Cells, Cultured (PMID 28601556)
- SB 203580 inhibits the reaction [the compound results in increased melanin biosynthetic process], in Epidermis, Melanocytes, Cells, Cultured (PMID 28601556)
- SR 144528 inhibits the reaction [the compound results in increased melanin biosynthetic process], in Epidermis, Melanocytes, Cells, Cultured (PMID 28601556)
- 3-methyladenine inhibits the reaction [the compound results in increased mitochondrial depolarization], in Placenta, Trophoblasts, Cell Line, Transformed, Mitochondria (PMID 34302491)
- the compound results in increased mitochondrial depolarization, in Placenta, Trophoblasts, Cell Line, Transformed, Mitochondria (PMID 34302491)
- the compound results in increased mitochondrial depolarization, in Placenta, Trophoblasts, Cell Line, Tumor, Mitochondria (PMID 34302491)
- the compound results in increased mitochondrial depolarization, in Ovary, Cell Line, Tumor, Mitochondria (PMID 36810933)
- 2-chloro-5-nitrobenzanilide inhibits the reaction [the compound inhibits the reaction [Lipopolysaccharides results in increased mitochondrial DNA replication]], in Mouth, Keratinocytes, Mitochondria (PMID 34269108)
- the compound inhibits the reaction [Lipopolysaccharides results in increased mitochondrial DNA replication], in Mouth, Keratinocytes, Mitochondria (PMID 34269108)
- the compound affects mitotic cell cycle, in Endometrium, Cell Line, Tumor (PMID 32751388)
- [the compound affects mitotic cell cycle] which results in increased mitotic G1 phase, in Endometrium, Cell Line, Tumor (PMID 32751388)
- the compound affects mitotic cell cycle process, in Jurkat Cells (PMID 28392768)
- the compound affects mitotic cell cycle process, in Stomach, Cell Line, Tumor (PMID 31349651)
- the compound affects mitotic cell cycle process, in Placenta, Trophoblasts, Cell Line, Transformed (PMID 34302491)
- the compound affects mitotic cell cycle process, in Placenta, Trophoblasts, Cell Line, Tumor (PMID 34302491)
- the compound affects mitotic cell cycle process, in Sertoli Cells, Cells, Cultured (PMID 34871667)
- the compound affects mitotic cell cycle process, in Ovary, Cell Line, Tumor (PMID 36810933)
- [the compound affects mitotic cell cycle process] which results in decreased mitotic S phase, in Jurkat Cells (PMID 28392768)
- [the compound affects mitotic cell cycle process] which results in decreased mitotic S phase, in Placenta, Trophoblasts, Cell Line, Transformed (PMID 34302491)
- [the compound affects mitotic cell cycle process] which results in decreased mitotic S phase, in Placenta, Trophoblasts, Cell Line, Tumor (PMID 34302491)
- [the compound affects mitotic cell cycle process] which results in decreased mitotic S phase, in Sertoli Cells, Cells, Cultured (PMID 34871667)
- [the compound affects mitotic cell cycle process] which results in increased mitotic G1 phase, in Jurkat Cells (PMID 28392768)
- [the compound affects mitotic cell cycle process] which results in increased mitotic G1 phase, in Sertoli Cells, Cells, Cultured (PMID 34871667)
- the compound promotes the reaction [[Oxygen co-treated with Ozone] results in increased necrotic cell death], in Pancreatic Ducts, Cell Line, Tumor (PMID 32992648)
- the compound results in increased necrotic cell death, in Hep G2 Cells (PMID 30341733)
- the compound results in increased necrotic cell death, in HT29 Cells (PMID 32752303)
- the compound results in increased necrotic cell death, in Endometrium, Cell Line, Tumor (PMID 32751388)
- [the compound co-treated with Dronabinol] results in increased negative regulation of angiogenesis, in Placenta, Trophoblasts, Cell Line (PMID 37567336)
- [the compound co-treated with Dronabinol] results in increased negative regulation of cell migration, in Placenta, Trophoblasts, Cell Line (PMID 37567336)
- the compound results in increased negative regulation of cell migration, in Urinary Bladder, Cell Line, Tumor (PMID 34575494)
- the compound results in increased negative regulation of cell migration, in Neural Stem Cells, Cell Line, Tumor (PMID 30713602)
- the compound results in increased negative regulation of cell migration, in MCF-7 Cells (PMID 37625625)
- the compound results in increased negative regulation of cell migration, in Gingiva, Fibroblasts, Jaw, Keratinocytes, Cell Line (PMID 38342230)
- bafilomycin A1 inhibits the reaction [the compound results in increased negative regulation of cell population proliferation], in Plasma Cells, Cell Line, Tumor (PMID 27769052)
- bafilomycin A1 inhibits the reaction [[Dronabinol co-treated with the compound] results in increased negative regulation of cell population proliferation], in Plasma Cells, Cell Line, Tumor (PMID 27769052)
- [the compound co-treated with moringin] results in increased negative regulation of cell population proliferation, in Periodontal Ligament, Mesenchymal Stem Cells, Cells, Cultured (PMID 30096889)
- the compound promotes the reaction [Dronabinol results in increased negative regulation of cell population proliferation], in Plasma Cells, Cell Line, Tumor (PMID 27769052)
- the compound results in increased negative regulation of cell population proliferation, in Plasma Cells, Cell Line, Tumor (PMID 27769052)
- the compound results in increased negative regulation of cell population proliferation, in Mammary Glands, Human, Cell Line, Tumor (PMID 30007266)
- [Dronabinol co-treated with the compound] promotes the reaction [carfilzomib results in increased negative regulation of cell population proliferation], in Plasma Cells, Cell Line, Tumor (PMID 27769052)
- [Dronabinol co-treated with the compound] results in increased negative regulation of cell population proliferation, in Plasma Cells, Cell Line, Tumor (PMID 27769052)
- Dronabinol promotes the reaction [the compound results in increased negative regulation of cell population proliferation], in Plasma Cells, Cell Line, Tumor (PMID 27769052)
- the compound results in increased negative regulation of cellular respiration, in Neural Stem Cells, Cell Line, Tumor, Mitochondria (PMID 30713602)
- the compound results in increased negative regulation of filopodium assembly, in MCF-7 Cells (PMID 37625625)
- the compound results in increased negative regulation of mitochondrial membrane potential, in Brain, Tumor Cells, Cultured (PMID 38583854)
- the compound results in increased negative regulation of serotonin uptake, in Placenta (PMID 38663822)
- the compound results in increased negative regulation of wound healing, in Placenta, Trophoblasts, Cell Line (PMID 37567336)
- Dronabinol promotes the reaction [the compound results in increased negative regulation of wound healing], in Placenta, Trophoblasts, Cell Line (PMID 37567336)
- AM 251 inhibits the reaction [the compound inhibits the reaction [amyloid beta-protein (1-42) results in decreased neuron projection development]], in Cell Line, Tumor, Neurites (PMID 33817834)
- the compound inhibits the reaction [amyloid beta-protein (1-42) results in decreased neuron projection development], in Cell Line, Tumor, Neurites (PMID 33817834)
- AM 251 inhibits the reaction [the compound inhibits the reaction [Lipopolysaccharides results in increased NLRP3 inflammasome complex]], in Mouth, Keratinocytes (PMID 34269108)
- the compound inhibits the reaction [Lipopolysaccharides results in increased NLRP3 inflammasome complex], in Mouth, Keratinocytes (PMID 34269108)
- the compound inhibits the reaction [[Lipopolysaccharides results in increased NLRP3 inflammasome complex] which results in increased pyroptosis], in Mouth, Keratinocytes (PMID 34269108)
- the compound inhibits the reaction [[Lipopolysaccharides results in increased NLRP3 inflammasome complex] which results in increased pyroptosis], in Bone Marrow, Macrophages (PMID 34269108)
- [the compound co-treated with moringin] results in increased positive regulation of actin cytoskeleton reorganization, in Periodontal Ligament, Mesenchymal Stem Cells, Cells, Cultured (PMID 30096889)
- 1-(3-(trifluoromethyl)pyridin-2-yl)-N-(4-(trifluoromethylsulfonyl)phenyl)-1,2,3,6-tetrahydropyridine-4-carboxamide inhibits the reaction [the compound results in increased positive regulation of apoptotic process], in Neural Stem Cells, Cell Line, Tumor (PMID 30713602)
- benzoylcarbonyl-aspartyl-glutamyl-valyl-aspartyl-fluoromethyl ketone inhibits the reaction [the compound results in increased positive regulation of apoptotic process], in Neural Stem Cells, Cell Line, Tumor (PMID 30713602)
- benzoylcarbonyl-valyl-aspartyl-valyl-alanyl-aspartyl-fluoromethyl ketone inhibits the reaction [the compound results in increased positive regulation of apoptotic process], in Neural Stem Cells, Cell Line, Tumor (PMID 30713602)
- the compound inhibits the reaction [perfluorooctane sulfonic acid results in increased positive regulation of apoptotic process], in HEK293 Cells (PMID 36988283)
- the compound results in increased positive regulation of apoptotic process, in Monocytes, Cell Line, Tumor (PMID 28013001)
- the compound results in increased positive regulation of apoptotic process, in Urinary Bladder, Cell Line, Tumor (PMID 34575494)
- the compound results in increased positive regulation of apoptotic process, in Neural Stem Cells, Cell Line, Tumor (PMID 30713602)
- the compound results in increased positive regulation of apoptotic process, in Mammary Glands, Human, Cell Line, Tumor (PMID 30007266)
- the compound results in increased positive regulation of apoptotic process, in HEK293 Cells (PMID 36988283)
- the compound results in increased positive regulation of apoptotic process, in MCF-7 Cells (PMID 37625625)
- the compound results in increased positive regulation of apoptotic process, in Gingiva, Fibroblasts, Jaw, Keratinocytes, Cell Line (PMID 38342230)
- volinanserin inhibits the reaction [the compound results in increased positive regulation of apoptotic process], in Neural Stem Cells, Cell Line, Tumor (PMID 30713602)
- the compound results in increased positive regulation of autophagic cell death, in Cell Line, Tumor (PMID 33629929)
- the compound results in increased positive regulation of calcium ion import across plasma membrane, in Testis (PMID 30235802)
- the compound results in increased positive regulation of calcium ion import across plasma membrane, in Podocytes, Cell Line (PMID 28945920)
- HC-067047 inhibits the reaction [the compound results in increased positive regulation of calcium ion import across plasma membrane], in Podocytes, Cell Line (PMID 28945920)
- Ruthenium Red inhibits the reaction [the compound results in increased positive regulation of calcium ion import across plasma membrane], in Testis (PMID 30235802)
- tranilast inhibits the reaction [the compound results in increased positive regulation of calcium ion import across plasma membrane], in Testis (PMID 30235802)
- tranilast inhibits the reaction [the compound results in increased positive regulation of calcium ion import across plasma membrane], in Podocytes, Cell Line (PMID 28945920)
- the compound results in increased positive regulation of cell death, in Brain, Tumor Cells, Cultured (PMID 33864076)
- SN50 peptide inhibits the reaction [the compound results in increased positive regulation of cell death], in Brain, Tumor Cells, Cultured (PMID 33864076)
- the compound analog inhibits the reaction [TGFB1 protein results in increased positive regulation of cell migration], in Skin, Fibroblasts, Cells, Cultured (PMID 30033591)
- the compound results in increased positive regulation of cell migration, in Tooth, Dental Pulp, Cells, Cultured (PMID 33872753)
- the compound results in increased positive regulation of cellular senescence, in Sertoli Cells (PMID 36519830)
- the compound results in increased positive regulation of collagen biosynthetic process, in Tooth, Dental Pulp, Cells, Cultured (PMID 33872753)
- the compound analog inhibits the reaction [(3R)-((2,3-dihydro-5-methyl-3-((4-morpholinyl)methyl)pyrrolo-(1,2,3-de)-1,4-benzoxazin-6-yl)(1-naphthalenyl))methanone results in increased positive regulation of CREB transcription factor activity], in HEK293 Cells (PMID 30033591)
- the compound analog inhibits the reaction [Colforsin results in increased positive regulation of CREB transcription factor activity], in HEK293 Cells (PMID 30033591)
- the compound inhibits the reaction [Hydrogen Peroxide results in increased positive regulation of cysteine-type endopeptidase activity involved in apoptotic process], in Skin, Keratinocytes, Cell Line (PMID 33955754)
- [the compound co-treated with moringin] results in increased positive regulation of cytolysis, in Periodontal Ligament, Mesenchymal Stem Cells, Cells, Cultured (PMID 30096889)
- 4-(4-chlorophenyl)-3-methylbut-3-en-2-oxime inhibits the reaction [the compound results in increased positive regulation of cytosolic calcium ion concentration], in Satellite Cells, Skeletal Muscle, Cells, Cultured (PMID 30074247)
- the compound results in increased positive regulation of cytosolic calcium ion concentration, in Satellite Cells, Skeletal Muscle, Cells, Cultured (PMID 30074247)
- [Dronabinol co-treated with the compound] results in increased positive regulation of DNA catabolic process, in Plasma Cells, Cell Line, Tumor (PMID 27769052)
- the compound analog promotes the reaction [[Dexamethasone co-treated with 1-Methyl-3-isobutylxanthine co-treated with Indomethacin] results in increased positive regulation of fat cell differentiation], in Mesenchymal Stem Cells, Cells, Cultured (PMID 30382123)
- the compound analog inhibits the reaction [[Dexamethasone co-treated with 1-Methyl-3-isobutylxanthine co-treated with Indomethacin] results in increased positive regulation of fat cell proliferation], in Mesenchymal Stem Cells, Cells, Cultured (PMID 30382123)
- the compound inhibits the reaction [Hydrogen Peroxide results in increased positive regulation of intrinsic apoptotic signaling pathway in response to hydrogen peroxide], in Skin, Keratinocytes, Cell Line (PMID 33955754)
- the compound analog promotes the reaction [[Dexamethasone co-treated with 1-Methyl-3-isobutylxanthine co-treated with Indomethacin] results in increased positive regulation of lipid storage], in Mesenchymal Stem Cells, Cells, Cultured (PMID 30382123)
- the compound results in decreased positive regulation of mitochondrial ATP synthesis coupled electron transport, in Monocytes, Cell Line, Tumor (PMID 28013001)
- the compound results in increased positive regulation of myoblast fusion, in Satellite Cells, Skeletal Muscle, Cells, Cultured (PMID 30074247)
- [Dronabinol co-treated with the compound] results in increased positive regulation of necrotic cell death, in Plasma Cells, Cell Line, Tumor (PMID 27769052)
- the compound results in decreased positive regulation of oxidative phosphorylation uncoupler activity, in Monocytes, Cell Line, Tumor (PMID 28013001)
- the compound results in increased positive regulation of phosphatidylinositol 3-kinase signaling, in Gingiva, Mesenchymal Stem Cells, Cells, Cultured (PMID 28025562)
- capsazepine inhibits the reaction [the compound results in increased positive regulation of phosphatidylinositol 3-kinase signaling], in Gingiva, Mesenchymal Stem Cells, Cells, Cultured (PMID 28025562)
- the compound results in increased positive regulation of protein kinase B signaling, in Gingiva, Mesenchymal Stem Cells, Cells, Cultured (PMID 28025562)
- capsazepine inhibits the reaction [the compound results in increased positive regulation of protein kinase B signaling], in Gingiva, Mesenchymal Stem Cells, Cells, Cultured (PMID 28025562)
- the compound inhibits the reaction [[perfluorooctane sulfonic acid results in increased positive regulation of reactive oxygen species biosynthetic process] which results in increased abundance of Malondialdehyde], in HEK293 Cells (PMID 36988283)
- the compound results in increased positive regulation of reactive oxygen species biosynthetic process, in Monocytes, Cell Line, Tumor (PMID 28013001)
- the compound inhibits the reaction [Tetradecanoylphorbol Acetate results in increased positive regulation of respiratory burst], in Neutrophils (PMID 28935932)
- the compound results in increased positive regulation of tryptophan metabolic process, in Placenta (PMID 38663822)
- the compound inhibits the reaction [[Poly I-C affects protein import into nucleus] which results in increased import of IRF3 protein], in THP-1 Cells (PMID 32244040)
- [Dronabinol co-treated with the compound] inhibits the reaction [[Poly I-C affects protein import into nucleus] which results in increased import of IRF3 protein], in THP-1 Cells (PMID 32244040)
- 3-methyladenine inhibits the reaction [the compound results in increased protein lipidation], in Placenta, Trophoblasts, Cell Line, Transformed (PMID 34302491)
- the compound results in increased protein lipidation, in Endometrium, Cell Line, Tumor (PMID 32751388)
- the compound results in increased protein lipidation, in Placenta, Trophoblasts, Cell Line, Transformed (PMID 34302491)
- the compound results in increased protein lipidation involved in autophagosome assembly, in Plasma Cells, Cell Line, Tumor (PMID 27769052)
- Dronabinol promotes the reaction [the compound results in increased protein lipidation involved in autophagosome assembly], in Plasma Cells, Cell Line, Tumor (PMID 27769052)
- the compound inhibits the reaction [Hydrogen Peroxide results in increased pyroptosis], in Skin, Keratinocytes, Cell Line (PMID 33955754)
- the compound inhibits the reaction [[Hydrogen Peroxide results in increased reactive oxygen species biosynthetic process] which results in increased abundance of Reactive Oxygen Species], in Skin, Keratinocytes, Cell Line (PMID 33955754)
- the compound results in increased reactive oxygen species biosynthetic process, in Umbilical Arteries, Myocytes, Smooth Muscle (PMID 30349652)
- the compound affects reactive oxygen species metabolic process, in Mammary Glands, Human, Cell Line, Tumor (PMID 24910342)
- the compound affects reactive oxygen species metabolic process, in Endometrium, Cell Line, Tumor (PMID 29441458)
- the compound affects reactive oxygen species metabolic process, in Brain, Cell Line, Tumor (PMID 26504004)
- the compound affects reactive oxygen species metabolic process, in Stomach, Cell Line, Tumor (PMID 31349651)
- the compound affects reactive oxygen species metabolic process, in Ovary, Cell Line, Tumor, Intracellular Space (PMID 36810933)
- [the compound affects reactive oxygen species metabolic process] which results in increased abundance of Reactive Oxygen Species, in Mammary Glands, Human, Cell Line, Tumor (PMID 24910342)
- [the compound affects reactive oxygen species metabolic process] which results in increased abundance of Reactive Oxygen Species, in Endometrium, Cell Line, Tumor (PMID 29441458)
- [the compound affects reactive oxygen species metabolic process] which results in increased abundance of Reactive Oxygen Species, in Brain, Cell Line, Tumor (PMID 26504004)
- [the compound affects reactive oxygen species metabolic process] which results in increased abundance of Reactive Oxygen Species, in Stomach, Cell Line, Tumor (PMID 31349651)
- [the compound affects reactive oxygen species metabolic process] which results in increased abundance of Reactive Oxygen Species, in Ovary, Cell Line, Tumor, Intracellular Space (PMID 36810933)
- [the compound affects reactive oxygen species metabolic process] which results in increased abundance of Reactive Oxygen Species, in Brain, Tumor Cells, Cultured (PMID 38583854)
- [the compound co-treated with Dronabinol] affects reactive oxygen species metabolic process, in Brain, Cell Line, Tumor (PMID 26504004)
- [[the compound co-treated with Dronabinol] affects reactive oxygen species metabolic process] which results in increased abundance of Reactive Oxygen Species, in Brain, Cell Line, Tumor (PMID 26504004)
- the compound inhibits the reaction [[tert-Butylhydroperoxide affects reactive oxygen species metabolic process] which results in increased abundance of Reactive Oxygen Species], in HaCaT Cells (PMID 31518892)
- the compound promotes the reaction [Dronabinol results in increased regulation of cell cycle], in Plasma Cells, Cell Line, Tumor (PMID 27769052)
- [Dronabinol co-treated with the compound] inhibits the reaction [TGFB1 protein affects regulation of cell shape], in Lung, Cell Line, Tumor (PMID 32049991)
- [Dronabinol co-treated with the compound] inhibits the reaction [TGFB1 protein affects regulation of cell shape], in A549 Cells (PMID 32049991)
- the compound affects regulation of cell size, in Jurkat Cells (PMID 28392768)
- the compound affects regulation of mitochondrial membrane potential, in Endometrium, Cell Line, Tumor (PMID 29441458)
- the compound affects regulation of mitochondrial membrane potential, in Stomach, Cell Line, Tumor, Mitochondria (PMID 31349651, 31699976)
- the compound affects regulation of mitochondrial membrane potential, in Pluripotent Stem Cells, Hepatocytes, Cells, Cultured, Mitochondria (PMID 39233107)
- iodoresiniferatoxin inhibits the reaction [the compound affects regulation of mitochondrial membrane potential], in Endometrium, Cell Line, Tumor (PMID 29441458)
- the compound affects regulation of mitophagy, in Cell Line, Tumor, Mitochondria (PMID 33629929)
- the compound affects regulation of protein kinase B signaling, in Placenta, Trophoblasts, Cell Line (PMID 37567336)
- the compound results in increased response to endoplasmic reticulum stress, in Brain, Tumor Cells, Cultured (PMID 38583854)
- the compound inhibits the reaction [[PDGFB protein binds to PDGFB protein] which results in increased smooth muscle cell chemotaxis], in Umbilical Arteries, Myocytes, Smooth Muscle (PMID 30349652)
- tin protoporphyrin IX promotes the reaction [the compound inhibits the reaction [[PDGFB protein binds to PDGFB protein] which results in increased smooth muscle cell chemotaxis]], in Umbilical Arteries, Myocytes, Smooth Muscle (PMID 30349652)
- [Dronabinol co-treated with the compound] inhibits the reaction [TGFB1 protein results in increased stress fiber assembly], in A549 Cells (PMID 32049991)
- [Dronabinol co-treated with the compound] inhibits the reaction [TGFB1 protein results in increased stress fiber assembly], in Lung, Cell Line, Tumor (PMID 32049991)
- [Dronabinol co-treated with the compound] results in decreased stress fiber assembly, in A549 Cells (PMID 32049991)
- the compound results in increased tooth mineralization, in Tooth, Dental Pulp, Cells, Cultured (PMID 33872753)
- iodopravadoline inhibits the reaction [the compound results in increased tooth mineralization], in Tooth, Dental Pulp, Cells, Cultured (PMID 33872753)
- the compound results in decreased trophoblast cell migration, in Placenta, Cell Line, Tumor (PMID 31154070)
- the compound affects urea metabolic process, in Pluripotent Stem Cells, Hepatocytes, Cells, Cultured (PMID 39233107)
- [the compound affects urea metabolic process] which results in decreased abundance of Urea, in Pluripotent Stem Cells, Hepatocytes, Cells, Cultured (PMID 39233107)
- the compound inhibits the reaction [TGFB1 protein results in increased wound healing, spreading of cells], in Lung, Cell Line, Tumor (PMID 32049991)
- the compound inhibits the reaction [TGFB1 protein results in increased wound healing, spreading of cells], in A549 Cells (PMID 32049991)
- the compound results in decreased wound healing, spreading of cells, in Pancreatic Ducts, Cell Line, Tumor (PMID 32992648)
- the compound results in decreased wound healing, spreading of cells, in Endometrium, Cell Line, Tumor (PMID 32751388)
- the compound results in decreased wound healing, spreading of cells, in Placenta, Trophoblasts, Cell Line, Transformed (PMID 34302491)
- the compound results in increased wound healing, spreading of cells, in Bone and Bones, Cell Line, Tumor (PMID 32656944)
- [Dronabinol co-treated with the compound] inhibits the reaction [TGFB1 protein results in increased wound healing, spreading of cells], in Lung, Cell Line, Tumor (PMID 32049991)
- [Dronabinol co-treated with the compound] inhibits the reaction [TGFB1 protein results in increased wound healing, spreading of cells], in A549 Cells (PMID 32049991)
- the compound affects xenobiotic metabolic process, in Liver (PMID 39299374)
- [the compound affects xenobiotic metabolic process] which results in decreased metabolism of mitragynine, in Liver (PMID 39299374)

Compound: Cannabidiol (MeSH D002185)
